TumorMap framework and application to the analysis of the TCGA Pan-Cancer-12 Dataset
TumorMap: Exploring the Molecular Similarities of Cancer Samples in an Interactive Portal. Yulia Newton, et al. Cancer Res. ;77(21):e111-e114. PMC5751940, F1

TumorMap framework and application to the analysis of the TCGA Pan-Cancer-12 Dataset. A, The TumorMap is a publicly available web portal. B, Outline of the TumorMap construction workflow. Data from individual molecular platforms (“Omics” Data) are provided as input from which pairwise similarities between samples are calculated to produce “Similarity networks”; these networks are standardized using the Reciprocal Significance of Similarities (RSS; see ) to create a coherent space of standardized similarity networks. Map layouts are created with the OpenOrd algorithm using coherent sample networks. Integrated multiplatform maps are created from several coherent networks, combined before input to OpenOrd layout procedure. Shown is an mRNA-based gene expression map; colors represent tissue of origin. Attributes such as clinical, molecular, phenotype, or outcome metadata, annotate samples using colors and color gradients based on groupings that can be defined by the user. C, TumorMap rendering of the Pan-Cancer-12 Dataset, an integrated cross-cancer TumorMap based on six molecular data platforms. Several previously reported groups of interest are shown including: (i) BRCA tumors cluster into two major groups, with basal samples grouping with squamous tumors; (ii) LAML tumors separate into two major groups, with one group significantly enriched for favorable cytogenetic risk; (iii) separation of endometrioid UCEC tumors into two major groups, one of which is characterized by a 1q chromosome amplification event. A novel group was also detected; (iv) an integrated pan-cancer cluster, defined by tumors from nine different tissues of origin, exhibits a strong immune signature. D, Pathway diagram of immune signaling-related genes with higher inferred activity among samples belonging to the integrated pan-cancer cluster (shown in C) compared with samples outside of it; networks include genes from both the innate and adaptive immune systems.

Possible Homo sapiens genes, matched automatically to the figure's text: 140821, KIT, ETS2, JUN, HIF1A, ETS1, EGR2, NFATC1, FOS, PRKCB, LCK, PTPRC, CUX1, TP53
